# (Man)2 (Ino-P)1
KEGG glycan G11275

Properties
- Mass: 324.3 (Ino-P)
- Composition: (Man)2 (Ino-P)1

Cross-references
- GlyTouCan: G00891MP
- JCGGDB: JCGG-STR019256

References
- Levery SB et al. Structure elucidation of sphingolipids from the mycopathogen Paracoccidioides brasiliensis: an immunodominant beta-galactofuranose residue is carried by a novel glycosylinositol phosphorylceramide antigen. Biochemistry 37:8764-75 (1998) PMID:9628738
- Jennemann R et al. Glycoinositolphosphosphingolipids (basidiolipids) of higher mushrooms. Eur J Biochem 268:1190-205 (2001) PMID:11231270
- Toledo MS et al. Sphingolipids of the mycopathogen Sporothrix schenckii: identification of a glycosylinositol phosphorylceramide with novel core GlcNH(2)alpha1-->2Ins motif. FEBS Lett 493:50-6 (2001) PMID:11278004
- Loureiro y Penha CV et al. Characterization of novel structures of mannosylinositolphosphorylceramides from the yeast forms of Sporothrix schenckii. Eur J Biochem 268:4243-50 (2001) PMID:11488918
